Pathway: AMP biosynthesis via salvage pathway
Organism: Nocardia farcinica (strain IFM 10152)

Class: Purine metabolism

Sub-pathway: AMP from ADP
Step 1 of 1: Adenylate kinase, gene adk (NFA_7950), UniProt Q5Z1Q1, EC 2.7.4.3
  AMP + ATP = 2 ADP [RHEA:12973]
  Location: Cytoplasm
  Function: Catalyzes the reversible transfer of the terminal phosphate group between ATP and AMP. Plays an important role in cellular energy homeostasis and in adenine nucleotide metabolism.
  Evidence for the pathway: by sequence model

Sub-pathway: AMP from adenine
Step 1 of 1: Adenine phosphoribosyltransferase, gene apt (NFA_36880), UniProt Q5YTF5, EC 2.4.2.7
  AMP + diphosphate = 5-phospho-alpha-D-ribose 1-diphosphate + adenine [RHEA:16609]
  Location: Cytoplasm
  Evidence for the pathway: by sequence model
